A mathematical model (Saccharomyces cerevisiae)

- function_119(Keq_r_0467, Vmax_r_0467, intracellular, kmp_s_0470r_0467, kmp_s_0514r_0467, kmp_s_1091r_0467, kmp_s_1334r_0467, kmp_s_1434_br_0467, kms_s_0763_br_0467, kms_s_1005r_0467, kms_s_1096r_0467, kms_s_1187r_0467, s_0470, s_0514, s_0763_b, s_1005, s_1091, s_1096, s_1187, s_1334, s_1434_b) = Vmax_r_0467 * (1 / kms_s_0763_br_0467)^3 * (1 / kms_s_1005r_0467)^1 * (1 / kms_s_1096r_0467)^2 * (1 / kms_s_1187r_0467)^1 * (s_0763_b^3 * s_1005^1 * s_1096^2 * s_1187^1 - s_0470^1 * s_0514^1 * s_1091^2 * s_1334^1 * s_1434_b^1 / Keq_r_0467) / ((1 + s_0763_b / kms_s_0763_br_0467) * (1 + s_1005 / kms_s_1005r_0467) * (1 + s_1096 / kms_s_1096r_0467) * (1 + s_1187 / kms_s_1187r_0467) + (1 + s_0470 / kmp_s_0470r_0467) * (1 + s_0514 / kmp_s_0514r_0467) * (1 + s_1091 / kmp_s_1091r_0467) * (1 + s_1334 / kmp_s_1334r_0467) * (1 + s_1434_b / kmp_s_1434_br_0467) - 1) / intracellular
- function_120(Keq_r_0479, Vmax_r_0479, intracellular, kmp_s_0122r_0479, kmp_s_0400r_0479, kmp_s_1207r_0479, kms_s_0309r_0479, kms_s_0446r_0479, kms_s_0689r_0479, s_0122, s_0309, s_0400, s_0446, s_0689, s_1207) = Vmax_r_0479 * (1 / kms_s_0309r_0479)^1 * (1 / kms_s_0446r_0479)^1 * (1 / kms_s_0689r_0479)^1 * (s_0309^1 * s_0446^1 * s_0689^1 - s_0122^1 * s_0400^1 * s_1207^1 / Keq_r_0479) / ((1 + s_0309 / kms_s_0309r_0479) * (1 + s_0446 / kms_s_0446r_0479) * (1 + s_0689 / kms_s_0689r_0479) + (1 + s_0122 / kmp_s_0122r_0479) * (1 + s_0400 / kmp_s_0400r_0479) * (1 + s_1207 / kmp_s_1207r_0479) - 1) / intracellular
- function_121(Keq_r_0484, Vmax_r_0484, intracellular, kmp_s_0731r_0484, kmp_s_0735r_0484, kms_s_0537r_0484, s_0537, s_0731, s_0735) = Vmax_r_0484 * (1 / kms_s_0537r_0484)^1 * (s_0537^1 - s_0731^1 * s_0735^1 / Keq_r_0484) / (1 + s_0537 / kms_s_0537r_0484 + (1 + s_0731 / kmp_s_0731r_0484) * (1 + s_0735 / kmp_s_0735r_0484) - 1) / intracellular
- function_122(Keq_r_0485, Vmax_r_0485, intracellular, kmp_s_0692r_0485, kmp_s_1434_br_0485, kms_s_0069r_0485, s_0069, s_0692, s_1434_b) = Vmax_r_0485 * (1 / kms_s_0069r_0485)^1 * (s_0069^1 - s_0692^1 * s_1434_b^1 / Keq_r_0485) / (1 + s_0069 / kms_s_0069r_0485 + (1 + s_0692 / kmp_s_0692r_0485) * (1 + s_1434_b / kmp_s_1434_br_0485) - 1) / intracellular
- function_123(Keq_r_0488, Vmax_r_0488, intracellular, kmp_s_0657r_0488, kmp_s_1338r_0488, kms_s_0659r_0488, kms_s_0692r_0488, s_0657, s_0659, s_0692, s_1338) = Vmax_r_0488 * (1 / kms_s_0659r_0488)^1 * (1 / kms_s_0692r_0488)^1 * (s_0659^1 * s_0692^1 - s_0657^1 * s_1338^1 / Keq_r_0488) / ((1 + s_0659 / kms_s_0659r_0488) * (1 + s_0692 / kms_s_0692r_0488) + (1 + s_0657 / kmp_s_0657r_0488) * (1 + s_1338 / kmp_s_1338r_0488) - 1) / intracellular
- function_124(Keq_r_0496, Vmax_r_0496, intracellular, kmp_s_0195r_0496, kmp_s_0605r_0496, kms_s_0712r_0496, kms_s_0850r_0496, s_0195, s_0605, s_0712, s_0850) = Vmax_r_0496 * (1 / kms_s_0712r_0496)^1 * (1 / kms_s_0850r_0496)^1 * (s_0712^1 * s_0850^1 - s_0195^1 * s_0605^1 / Keq_r_0496) / ((1 + s_0712 / kms_s_0712r_0496) * (1 + s_0850 / kms_s_0850r_0496) + (1 + s_0195 / kmp_s_0195r_0496) * (1 + s_0605 / kmp_s_0605r_0496) - 1) / intracellular
- function_125(Keq_r_0499, Vmax_r_0499, intracellular, kmp_s_0400r_0499, kmp_s_0455r_0499, kmp_s_0763_br_0499, kms_s_0446r_0499, kms_s_0545r_0499, s_0400, s_0446, s_0455, s_0545, s_0763_b) = Vmax_r_0499 * (1 / kms_s_0446r_0499)^1 * (1 / kms_s_0545r_0499)^1 * (s_0446^1 * s_0545^1 - s_0400^1 * s_0455^1 * s_0763_b^1 / Keq_r_0499) / ((1 + s_0446 / kms_s_0446r_0499) * (1 + s_0545 / kms_s_0545r_0499) + (1 + s_0400 / kmp_s_0400r_0499) * (1 + s_0455 / kmp_s_0455r_0499) * (1 + s_0763_b / kmp_s_0763_br_0499) - 1) / intracellular
- function_126(Keq_r_0504, Vmax_r_0504, intracellular, kmp_s_0539r_0504, kms_s_0455r_0504, s_0455, s_0539) = Vmax_r_0504 * (1 / kms_s_0455r_0504)^1 * (s_0455^1 - s_0539^1 / Keq_r_0504) / (1 + s_0455 / kms_s_0455r_0504 + 1 + s_0539 / kmp_s_0539r_0504 - 1) / intracellular
- function_127(Keq_r_0505, Vmax_r_0505, intracellular, kmp_s_0539r_0505, kms_s_0410r_0505, s_0410, s_0539) = Vmax_r_0505 * (1 / kms_s_0410r_0505)^1 * (s_0410^1 - s_0539^1 / Keq_r_0505) / (1 + s_0410 / kms_s_0410r_0505 + 1 + s_0539 / kmp_s_0539r_0505 - 1) / intracellular
- function_128(Keq_r_0506, Vmax_r_0506, intracellular, kmp_s_0400r_0506, kmp_s_0894r_0506, kms_s_0446r_0506, kms_s_0899r_0506, s_0400, s_0446, s_0894, s_0899) = Vmax_r_0506 * (1 / kms_s_0446r_0506)^1 * (1 / kms_s_0899r_0506)^1 * (s_0446^1 * s_0899^1 - s_0400^1 * s_0894^1 / Keq_r_0506) / ((1 + s_0446 / kms_s_0446r_0506) * (1 + s_0899 / kms_s_0899r_0506) + (1 + s_0400 / kmp_s_0400r_0506) * (1 + s_0894 / kmp_s_0894r_0506) - 1) / intracellular
- function_129(Keq_r_0509, Vmax_r_0509, intracellular, kmp_s_0899r_0509, kmp_s_1091r_0509, kmp_s_1434_br_0509, kms_s_0185r_0509, kms_s_0430r_0509, kms_s_0763_br_0509, kms_s_1096r_0509, s_0185, s_0430, s_0763_b, s_0899, s_1091, s_1096, s_1434_b) = Vmax_r_0509 * (1 / kms_s_0185r_0509)^1 * (1 / kms_s_0430r_0509)^1 * (1 / kms_s_0763_br_0509)^1 * (1 / kms_s_1096r_0509)^1 * (s_0185^1 * s_0430^1 * s_0763_b^1 * s_1096^1 - s_0899^1 * s_1091^1 * s_1434_b^1 / Keq_r_0509) / ((1 + s_0185 / kms_s_0185r_0509) * (1 + s_0430 / kms_s_0430r_0509) * (1 + s_0763_b / kms_s_0763_br_0509) * (1 + s_1096 / kms_s_1096r_0509) + (1 + s_0899 / kmp_s_0899r_0509) * (1 + s_1091 / kmp_s_1091r_0509) * (1 + s_1434_b / kmp_s_1434_br_0509) - 1) / intracellular
- function_130(Keq_r_0510, Vmax_r_0510, intracellular, kmp_s_0899r_0510, kmp_s_1082r_0510, kms_s_0185r_0510, kms_s_0763_br_0510, kms_s_0907r_0510, kms_s_1087r_0510, s_0185, s_0763_b, s_0899, s_0907, s_1082, s_1087) = Vmax_r_0510 * (1 / kms_s_0185r_0510)^1 * (1 / kms_s_0763_br_0510)^1 * (1 / kms_s_0907r_0510)^1 * (1 / kms_s_1087r_0510)^1 * (s_0185^1 * s_0763_b^1 * s_0907^1 * s_1087^1 - s_0899^2 * s_1082^1 / Keq_r_0510) / ((1 + s_0185 / kms_s_0185r_0510) * (1 + s_0763_b / kms_s_0763_br_0510) * (1 + s_0907 / kms_s_0907r_0510) * (1 + s_1087 / kms_s_1087r_0510) + (1 + s_0899 / kmp_s_0899r_0510) * (1 + s_1082 / kmp_s_1082r_0510) - 1) / intracellular
- function_55(Keq_r_0238, Vmax_r_0238, intracellular, kmp_s_0886r_0238, kmp_s_1091r_0238, kmp_s_1207r_0238, kms_s_0301r_0238, kms_s_0763_br_0238, kms_s_1096r_0238, s_0301, s_0763_b, s_0886, s_1091, s_1096, s_1207) = Vmax_r_0238 * (1 / kms_s_0301r_0238)^1 * (1 / kms_s_0763_br_0238)^1 * (1 / kms_s_1096r_0238)^1 * (s_0301^1 * s_0763_b^1 * s_1096^1 - s_0886^1 * s_1091^1 * s_1207^1 / Keq_r_0238) / ((1 + s_0301 / kms_s_0301r_0238) * (1 + s_0763_b / kms_s_0763_br_0238) * (1 + s_1096 / kms_s_1096r_0238) + (1 + s_0886 / kmp_s_0886r_0238) * (1 + s_1091 / kmp_s_1091r_0238) * (1 + s_1207 / kmp_s_1207r_0238) - 1) / intracellular
- function_56(Keq_r_0245, Vmax_r_0245, intracellular, kmp_s_0334r_0245, kmp_s_0605r_0245, kms_s_0331r_0245, kms_s_0446r_0245, s_0331, s_0334, s_0446, s_0605) = Vmax_r_0245 * (1 / kms_s_0331r_0245)^1 * (1 / kms_s_0446r_0245)^1 * (s_0331^1 * s_0446^1 - s_0334^1 * s_0605^1 / Keq_r_0245) / ((1 + s_0331 / kms_s_0331r_0245) * (1 + s_0446 / kms_s_0446r_0245) + (1 + s_0334 / kmp_s_0334r_0245) * (1 + s_0605 / kmp_s_0605r_0245) - 1) / intracellular
- function_57(Keq_r_0246, Vmax_r_0246, intracellular, kmp_s_0446r_0246, kmp_s_0763_br_0246, kmp_s_1434_br_0246, kms_s_0400r_0246, kms_s_0763_br_0246, kms_s_1207r_0246, s_0400, s_0446, s_0763_b, s_1207, s_1434_b) = Vmax_r_0246 * (1 / kms_s_0400r_0246)^1 * (1 / kms_s_0763_br_0246)^3 * (1 / kms_s_1207r_0246)^1 * (s_0400^1 * s_0763_b^3 * s_1207^1 - s_0446^1 * s_0763_b^2 * s_1434_b^1 / Keq_r_0246) / ((1 + s_0400 / kms_s_0400r_0246) * (1 + s_0763_b / kms_s_0763_br_0246) * (1 + s_1207 / kms_s_1207r_0246) + (1 + s_0446 / kmp_s_0446r_0246) * (1 + s_0763_b / kmp_s_0763_br_0246) * (1 + s_1434_b / kmp_s_1434_br_0246) - 1) / intracellular
- function_58(Keq_r_0249, Vmax_r_0249, kmp_s_0400r_0249, kmp_s_0766_br_0249, kmp_s_1207r_0249, kms_s_0446r_0249, kms_s_1434_br_0249, s_0400, s_0446, s_0766_b, s_1207, s_1434_b) = Vmax_r_0249 * (1 / kms_s_0446r_0249)^1 * (1 / kms_s_1434_br_0249)^1 * (s_0446^1 * s_1434_b^1 - s_0400^1 * s_0766_b^1 * s_1207^1 / Keq_r_0249) / ((1 + s_0446 / kms_s_0446r_0249) * (1 + s_1434_b / kms_s_1434_br_0249) + (1 + s_0400 / kmp_s_0400r_0249) * (1 + s_0766_b / kmp_s_0766_br_0249) * (1 + s_1207 / kmp_s_1207r_0249) - 1)
- function_59(Keq_r_0251, Vmax_r_0251, intracellular, kmp_s_0458r_0251, kmp_s_0763_br_0251, kms_s_0470r_0251, kms_s_1434_br_0251, s_0458, s_0470, s_0763_b, s_1434_b) = Vmax_r_0251 * (1 / kms_s_0470r_0251)^1 * (1 / kms_s_1434_br_0251)^1 * (s_0470^1 * s_1434_b^1 - s_0458^1 * s_0763_b^1 / Keq_r_0251) / ((1 + s_0470 / kms_s_0470r_0251) * (1 + s_1434_b / kms_s_1434_br_0251) + (1 + s_0458 / kmp_s_0458r_0251) * (1 + s_0763_b / kmp_s_0763_br_0251) - 1) / intracellular
- function_60(Keq_r_0258, Vmax_r_0258, intracellular, kmp_s_0124r_0258, kmp_s_1091r_0258, kms_s_0268r_0258, kms_s_0763_br_0258, kms_s_1096r_0258, s_0124, s_0268, s_0763_b, s_1091, s_1096) = Vmax_r_0258 * (1 / kms_s_0268r_0258)^1 * (1 / kms_s_0763_br_0258)^1 * (1 / kms_s_1096r_0258)^1 * (s_0268^1 * s_0763_b^1 * s_1096^1 - s_0124^1 * s_1091^1 / Keq_r_0258) / ((1 + s_0268 / kms_s_0268r_0258) * (1 + s_0763_b / kms_s_0763_br_0258) * (1 + s_1096 / kms_s_1096r_0258) + (1 + s_0124 / kmp_s_0124r_0258) * (1 + s_1091 / kmp_s_1091r_0258) - 1) / intracellular
- function_61(Keq_r_0261, Vmax_r_0261, intracellular, kmp_s_0470r_0261, kmp_s_0763_br_0261, kmp_s_1096r_0261, kmp_s_1458r_0261, kms_s_1091r_0261, kms_s_1457r_0261, s_0470, s_0763_b, s_1091, s_1096, s_1457, s_1458) = Vmax_r_0261 * (1 / kms_s_1091r_0261)^1 * (1 / kms_s_1457r_0261)^1 * (s_1091^1 * s_1457^1 - s_0470^1 * s_0763_b^1 * s_1096^1 * s_1458^1 / Keq_r_0261) / ((1 + s_1091 / kms_s_1091r_0261) * (1 + s_1457 / kms_s_1457r_0261) + (1 + s_0470 / kmp_s_0470r_0261) * (1 + s_0763_b / kmp_s_0763_br_0261) * (1 + s_1096 / kmp_s_1096r_0261) * (1 + s_1458 / kmp_s_1458r_0261) - 1) / intracellular
- function_62(Keq_r_0262, Vmax_r_0262, intracellular, kmp_s_0215r_0262, kmp_s_0470r_0262, kmp_s_0763_br_0262, kmp_s_1087r_0262, kms_s_0303r_0262, kms_s_1082r_0262, s_0215, s_0303, s_0470, s_0763_b, s_1082, s_1087) = Vmax_r_0262 * (1 / kms_s_0303r_0262)^1 * (1 / kms_s_1082r_0262)^1 * (s_0303^1 * s_1082^1 - s_0215^1 * s_0470^1 * s_0763_b^1 * s_1087^1 / Keq_r_0262) / ((1 + s_0303 / kms_s_0303r_0262) * (1 + s_1082 / kms_s_1082r_0262) + (1 + s_0215 / kmp_s_0215r_0262) * (1 + s_0470 / kmp_s_0470r_0262) * (1 + s_0763_b / kmp_s_0763_br_0262) * (1 + s_1087 / kmp_s_1087r_0262) - 1) / intracellular
- function_63(Keq_r_0263, Vmax_r_0263, intracellular, kmp_s_0302r_0263, kmp_s_1091r_0263, kms_s_0215r_0263, kms_s_0763_br_0263, kms_s_1096r_0263, s_0215, s_0302, s_0763_b, s_1091, s_1096) = Vmax_r_0263 * (1 / kms_s_0215r_0263)^1 * (1 / kms_s_0763_br_0263)^1 * (1 / kms_s_1096r_0263)^1 * (s_0215^1 * s_0763_b^1 * s_1096^1 - s_0302^1 * s_1091^1 / Keq_r_0263) / ((1 + s_0215 / kms_s_0215r_0263) * (1 + s_0763_b / kms_s_0763_br_0263) * (1 + s_1096 / kms_s_1096r_0263) + (1 + s_0302 / kmp_s_0302r_0263) * (1 + s_1091 / kmp_s_1091r_0263) - 1) / intracellular
- function_64(Keq_r_0264, Vmax_r_0264, intracellular, kmp_s_1091r_0264, kmp_s_1447r_0264, kms_s_0763_br_0264, kms_s_1096r_0264, kms_s_1458r_0264, s_0763_b, s_1091, s_1096, s_1447, s_1458) = Vmax_r_0264 * (1 / kms_s_0763_br_0264)^1 * (1 / kms_s_1096r_0264)^1 * (1 / kms_s_1458r_0264)^1 * (s_0763_b^1 * s_1096^1 * s_1458^1 - s_1091^1 * s_1447^1 / Keq_r_0264) / ((1 + s_0763_b / kms_s_0763_br_0264) * (1 + s_1096 / kms_s_1096r_0264) * (1 + s_1458 / kms_s_1458r_0264) + (1 + s_1091 / kmp_s_1091r_0264) * (1 + s_1447 / kmp_s_1447r_0264) - 1) / intracellular
- function_65(Keq_r_0265, Vmax_r_0265, intracellular, kmp_s_1091r_0265, kmp_s_1434_br_0265, kmp_s_1455r_0265, kms_s_0302r_0265, kms_s_0763_br_0265, kms_s_1096r_0265, kms_s_1160r_0265, s_0302, s_0763_b, s_1091, s_1096, s_1160, s_1434_b, s_1455) = Vmax_r_0265 * (1 / kms_s_0302r_0265)^1 * (1 / kms_s_0763_br_0265)^1 * (1 / kms_s_1096r_0265)^1 * (1 / kms_s_1160r_0265)^1 * (s_0302^1 * s_0763_b^1 * s_1096^1 * s_1160^1 - s_1091^1 * s_1434_b^1 * s_1455^1 / Keq_r_0265) / ((1 + s_0302 / kms_s_0302r_0265) * (1 + s_0763_b / kms_s_0763_br_0265) * (1 + s_1096 / kms_s_1096r_0265) * (1 + s_1160 / kms_s_1160r_0265) + (1 + s_1091 / kmp_s_1091r_0265) * (1 + s_1434_b / kmp_s_1434_br_0265) * (1 + s_1455 / kmp_s_1455r_0265) - 1) / intracellular
- function_66(Keq_r_0266, Vmax_r_0266, intracellular, kmp_s_1091r_0266, kmp_s_1434_br_0266, kmp_s_1456r_0266, kms_s_0763_br_0266, kms_s_1096r_0266, kms_s_1160r_0266, kms_s_1455r_0266, s_0763_b, s_1091, s_1096, s_1160, s_1434_b, s_1455, s_1456) = Vmax_r_0266 * (1 / kms_s_0763_br_0266)^1 * (1 / kms_s_1096r_0266)^1 * (1 / kms_s_1160r_0266)^1 * (1 / kms_s_1455r_0266)^1 * (s_0763_b^1 * s_1096^1 * s_1160^1 * s_1455^1 - s_1091^1 * s_1434_b^2 * s_1456^1 / Keq_r_0266) / ((1 + s_0763_b / kms_s_0763_br_0266) * (1 + s_1096 / kms_s_1096r_0266) * (1 + s_1160 / kms_s_1160r_0266) * (1 + s_1455 / kms_s_1455r_0266) + (1 + s_1091 / kmp_s_1091r_0266) * (1 + s_1434_b / kmp_s_1434_br_0266) * (1 + s_1456 / kmp_s_1456r_0266) - 1) / intracellular
- function_67(Keq_r_0267, Vmax_r_0267, intracellular, kmp_s_1091r_0267, kmp_s_1434_br_0267, kmp_s_1457r_0267, kms_s_0763_br_0267, kms_s_1096r_0267, kms_s_1160r_0267, kms_s_1456r_0267, s_0763_b, s_1091, s_1096, s_1160, s_1434_b, s_1456, s_1457) = Vmax_r_0267 * (1 / kms_s_0763_br_0267)^1 * (1 / kms_s_1096r_0267)^1 * (1 / kms_s_1160r_0267)^1 * (1 / kms_s_1456r_0267)^1 * (s_0763_b^1 * s_1096^1 * s_1160^1 * s_1456^1 - s_1091^1 * s_1434_b^1 * s_1457^1 / Keq_r_0267) / ((1 + s_0763_b / kms_s_0763_br_0267) * (1 + s_1096 / kms_s_1096r_0267) * (1 + s_1160 / kms_s_1160r_0267) * (1 + s_1456 / kms_s_1456r_0267) + (1 + s_1091 / kmp_s_1091r_0267) * (1 + s_1434_b / kmp_s_1434_br_0267) * (1 + s_1457 / kmp_s_1457r_0267) - 1) / intracellular
- function_68(Keq_r_0268, Vmax_r_0268, intracellular, kmp_s_0303r_0268, kmp_s_1091r_0268, kmp_s_1434_br_0268, kms_s_0124r_0268, kms_s_0763_br_0268, kms_s_1096r_0268, kms_s_1160r_0268, s_0124, s_0303, s_0763_b, s_1091, s_1096, s_1160, s_1434_b) = Vmax_r_0268 * (1 / kms_s_0124r_0268)^1 * (1 / kms_s_0763_br_0268)^3 * (1 / kms_s_1096r_0268)^3 * (1 / kms_s_1160r_0268)^3 * (s_0124^1 * s_0763_b^3 * s_1096^3 * s_1160^3 - s_0303^1 * s_1091^3 * s_1434_b^4 / Keq_r_0268) / ((1 + s_0124 / kms_s_0124r_0268) * (1 + s_0763_b / kms_s_0763_br_0268) * (1 + s_1096 / kms_s_1096r_0268) * (1 + s_1160 / kms_s_1160r_0268) + (1 + s_0303 / kmp_s_0303r_0268) * (1 + s_1091 / kmp_s_1091r_0268) * (1 + s_1434_b / kmp_s_1434_br_0268) - 1) / intracellular
- function_69(Keq_r_0270, Vmax_r_0270, intracellular, kmp_s_0627r_0270, kms_s_0669r_0270, s_0627, s_0669) = Vmax_r_0270 * (1 / kms_s_0669r_0270)^1 * (s_0669^1 - s_0627^1 / Keq_r_0270) / (1 + s_0669 / kms_s_0669r_0270 + 1 + s_0627 / kmp_s_0627r_0270 - 1) / intracellular
- function_70(Keq_r_0271, Vmax_r_0271, intracellular, kmp_s_0635r_0271, kmp_s_1091r_0271, kms_s_0632r_0271, kms_s_0763_br_0271, kms_s_1096r_0271, s_0632, s_0635, s_0763_b, s_1091, s_1096) = Vmax_r_0271 * (1 / kms_s_0632r_0271)^1 * (1 / kms_s_0763_br_0271)^1 * (1 / kms_s_1096r_0271)^1 * (s_0632^1 * s_0763_b^1 * s_1096^1 - s_0635^1 * s_1091^1 / Keq_r_0271) / ((1 + s_0632 / kms_s_0632r_0271) * (1 + s_0763_b / kms_s_0763_br_0271) * (1 + s_1096 / kms_s_1096r_0271) + (1 + s_0635 / kmp_s_0635r_0271) * (1 + s_1091 / kmp_s_1091r_0271) - 1) / intracellular
- function_71(Keq_r_0277, Vmax_r_0277, intracellular, kmp_s_0400r_0277, kmp_s_0469r_0277, kmp_s_0763_br_0277, kmp_s_0899r_0277, kmp_s_1207r_0277, kms_s_0446r_0277, kms_s_0458r_0277, kms_s_0907r_0277, kms_s_1434_br_0277, s_0400, s_0446, s_0458, s_0469, s_0763_b, s_0899, s_0907, s_1207, s_1434_b) = Vmax_r_0277 * (1 / kms_s_0446r_0277)^2 * (1 / kms_s_0458r_0277)^1 * (1 / kms_s_0907r_0277)^1 * (1 / kms_s_1434_br_0277)^1 * (s_0446^2 * s_0458^1 * s_0907^1 * s_1434_b^1 - s_0400^2 * s_0469^1 * s_0763_b^2 * s_0899^1 * s_1207^1 / Keq_r_0277) / ((1 + s_0446 / kms_s_0446r_0277) * (1 + s_0458 / kms_s_0458r_0277) * (1 + s_0907 / kms_s_0907r_0277) * (1 + s_1434_b / kms_s_1434_br_0277) + (1 + s_0400 / kmp_s_0400r_0277) * (1 + s_0469 / kmp_s_0469r_0277) * (1 + s_0763_b / kmp_s_0763_br_0277) * (1 + s_0899 / kmp_s_0899r_0277) * (1 + s_1207 / kmp_s_1207r_0277) - 1) / intracellular
- function_72(Keq_r_0282, Vmax_r_0282, intracellular, kmp_s_1160r_0282, kmp_s_1434_br_0282, kms_s_0801r_0282, s_0801, s_1160, s_1434_b) = Vmax_r_0282 * (1 / kms_s_0801r_0282)^2 * (s_0801^2 - s_1160^1 * s_1434_b^2 / Keq_r_0282) / (1 + s_0801 / kms_s_0801r_0282 + (1 + s_1160 / kmp_s_1160r_0282) * (1 + s_1434_b / kmp_s_1434_br_0282) - 1) / intracellular
- function_73(Keq_r_0284, Vmax_r_0284, intracellular, kmp_s_0485r_0284, kmp_s_0605r_0284, kms_s_0521r_0284, kms_s_0763_br_0284, kms_s_1215r_0284, s_0485, s_0521, s_0605, s_0763_b, s_1215) = Vmax_r_0284 * (1 / kms_s_0521r_0284)^1 * (1 / kms_s_0763_br_0284)^1 * (1 / kms_s_1215r_0284)^1 * (s_0521^1 * s_0763_b^1 * s_1215^1 - s_0485^1 * s_0605^1 / Keq_r_0284) / ((1 + s_0521 / kms_s_0521r_0284) * (1 + s_0763_b / kms_s_0763_br_0284) * (1 + s_1215 / kms_s_1215r_0284) + (1 + s_0485 / kmp_s_0485r_0284) * (1 + s_0605 / kmp_s_0605r_0284) - 1) / intracellular
- function_74(Keq_r_0287, Vmax_r_0287, intracellular, kmp_s_1060r_0287, kmp_s_1091r_0287, kmp_s_1434_br_0287, kms_s_0763_br_0287, kms_s_1080r_0287, kms_s_1096r_0287, kms_s_1160r_0287, s_0763_b, s_1060, s_1080, s_1091, s_1096, s_1160, s_1434_b) = Vmax_r_0287 * (1 / kms_s_0763_br_0287)^1 * (1 / kms_s_1080r_0287)^1 * (1 / kms_s_1096r_0287)^1 * (1 / kms_s_1160r_0287)^1 * (s_0763_b^1 * s_1080^1 * s_1096^1 * s_1160^1 - s_1060^1 * s_1091^1 * s_1434_b^1 / Keq_r_0287) / ((1 + s_0763_b / kms_s_0763_br_0287) * (1 + s_1080 / kms_s_1080r_0287) * (1 + s_1096 / kms_s_1096r_0287) * (1 + s_1160 / kms_s_1160r_0287) + (1 + s_1060 / kmp_s_1060r_0287) * (1 + s_1091 / kmp_s_1091r_0287) * (1 + s_1434_b / kmp_s_1434_br_0287) - 1) / intracellular
- function_75(Keq_r_0290, Vmax_r_0290, intracellular, kmp_s_0514r_0290, kmp_s_0763_br_0290, kmp_s_1080r_0290, kms_s_1325r_0290, kms_s_1355r_0290, s_0514, s_0763_b, s_1080, s_1325, s_1355) = Vmax_r_0290 * (1 / kms_s_1325r_0290)^1 * (1 / kms_s_1355r_0290)^1 * (s_1325^1 * s_1355^1 - s_0514^1 * s_0763_b^1 * s_1080^1 / Keq_r_0290) / ((1 + s_1325 / kms_s_1325r_0290) * (1 + s_1355 / kms_s_1355r_0290) + (1 + s_0514 / kmp_s_0514r_0290) * (1 + s_0763_b / kmp_s_0763_br_0290) * (1 + s_1080 / kmp_s_1080r_0290) - 1) / intracellular
- function_76(Keq_r_0298, Vmax_r_0298, intracellular, kmp_s_0632r_0298, kmp_s_0763_br_0298, kmp_s_1290r_0298, kmp_s_1434_br_0298, kms_s_1160r_0298, kms_s_1293r_0298, kms_s_1447r_0298, s_0632, s_0763_b, s_1160, s_1290, s_1293, s_1434_b, s_1447) = Vmax_r_0298 * (1 / kms_s_1160r_0298)^1 * (1 / kms_s_1293r_0298)^1 * (1 / kms_s_1447r_0298)^1 * (s_1160^1 * s_1293^1 * s_1447^1 - s_0632^1 * s_0763_b^1 * s_1290^1 * s_1434_b^2 / Keq_r_0298) / ((1 + s_1160 / kms_s_1160r_0298) * (1 + s_1293 / kms_s_1293r_0298) * (1 + s_1447 / kms_s_1447r_0298) + (1 + s_0632 / kmp_s_0632r_0298) * (1 + s_0763_b / kmp_s_0763_br_0298) * (1 + s_1290 / kmp_s_1290r_0298) * (1 + s_1434_b / kmp_s_1434_br_0298) - 1) / intracellular
- function_175(Keq_r_0660, Vmax_r_0660, intracellular, kmp_s_0118r_0660, kmp_s_0763_br_0660, kmp_s_1096r_0660, kms_s_1091r_0660, kms_s_1379r_0660, s_0118, s_0763_b, s_1091, s_1096, s_1379) = Vmax_r_0660 * (1 / kms_s_1091r_0660)^1 * (1 / kms_s_1379r_0660)^1 * (s_1091^1 * s_1379^1 - s_0118^1 * s_0763_b^2 * s_1096^1 / Keq_r_0660) / ((1 + s_1091 / kms_s_1091r_0660) * (1 + s_1379 / kms_s_1379r_0660) + (1 + s_0118 / kmp_s_0118r_0660) * (1 + s_0763_b / kmp_s_0763_br_0660) * (1 + s_1096 / kmp_s_1096r_0660) - 1) / intracellular
- function_176(Keq_r_0661, Vmax_r_0661, intracellular, kmp_s_1082r_0661, kmp_s_1379r_0661, kms_s_0118r_0661, kms_s_0763_br_0661, kms_s_1087r_0661, s_0118, s_0763_b, s_1082, s_1087, s_1379) = Vmax_r_0661 * (1 / kms_s_0118r_0661)^1 * (1 / kms_s_0763_br_0661)^2 * (1 / kms_s_1087r_0661)^1 * (s_0118^1 * s_0763_b^2 * s_1087^1 - s_1082^1 * s_1379^1 / Keq_r_0661) / ((1 + s_0118 / kms_s_0118r_0661) * (1 + s_0763_b / kms_s_0763_br_0661) * (1 + s_1087 / kms_s_1087r_0661) + (1 + s_1082 / kmp_s_1082r_0661) * (1 + s_1379 / kmp_s_1379r_0661) - 1) / intracellular
- function_177(Keq_r_0667, Vmax_r_0667, intracellular, kmp_s_0183r_0667, kmp_s_0430r_0667, kms_s_0949r_0667, s_0183, s_0430, s_0949) = Vmax_r_0667 * (1 / kms_s_0949r_0667)^1 * (s_0949^1 - s_0183^1 * s_0430^1 / Keq_r_0667) / (1 + s_0949 / kms_s_0949r_0667 + (1 + s_0183 / kmp_s_0183r_0667) * (1 + s_0430 / kmp_s_0430r_0667) - 1) / intracellular
- function_178(Keq_r_0673, Vmax_r_0673, intracellular, kmp_s_0963r_0673, kms_s_0040r_0673, s_0040, s_0963) = Vmax_r_0673 * (1 / kms_s_0040r_0673)^1 * (s_0040^1 - s_0963^1 / Keq_r_0673) / (1 + s_0040 / kms_s_0040r_0673 + 1 + s_0963 / kmp_s_0963r_0673 - 1) / intracellular
- function_179(Keq_r_0674, Vmax_r_0674, intracellular, kmp_s_0185r_0674, kmp_s_0925r_0674, kms_s_0297r_0674, kms_s_0899r_0674, s_0185, s_0297, s_0899, s_0925) = Vmax_r_0674 * (1 / kms_s_0297r_0674)^1 * (1 / kms_s_0899r_0674)^1 * (s_0297^1 * s_0899^1 - s_0185^1 * s_0925^1 / Keq_r_0674) / ((1 + s_0297 / kms_s_0297r_0674) * (1 + s_0899 / kms_s_0899r_0674) + (1 + s_0185 / kmp_s_0185r_0674) * (1 + s_0925 / kmp_s_0925r_0674) - 1) / intracellular
- function_180(Keq_r_0688, Vmax_r_0688, intracellular, kmp_s_0069r_0688, kmp_s_1082r_0688, kms_s_0763_br_0688, kms_s_1087r_0688, kms_s_1156r_0688, s_0069, s_0763_b, s_1082, s_1087, s_1156) = Vmax_r_0688 * (1 / kms_s_0763_br_0688)^1 * (1 / kms_s_1087r_0688)^1 * (1 / kms_s_1156r_0688)^1 * (s_0763_b^1 * s_1087^1 * s_1156^1 - s_0069^1 * s_1082^1 / Keq_r_0688) / ((1 + s_0763_b / kms_s_0763_br_0688) * (1 + s_1087 / kms_s_1087r_0688) * (1 + s_1156 / kms_s_1156r_0688) + (1 + s_0069 / kmp_s_0069r_0688) * (1 + s_1082 / kmp_s_1082r_0688) - 1) / intracellular
- function_181(Keq_r_0697, Vmax_r_0697, intracellular, kmp_s_0605r_0697, kmp_s_0710r_0697, kms_s_0553r_0697, kms_s_0755r_0697, kms_s_0763_br_0697, s_0553, s_0605, s_0710, s_0755, s_0763_b) = Vmax_r_0697 * (1 / kms_s_0553r_0697)^1 * (1 / kms_s_0755r_0697)^1 * (1 / kms_s_0763_br_0697)^1 * (s_0553^1 * s_0755^1 * s_0763_b^1 - s_0605^1 * s_0710^1 / Keq_r_0697) / ((1 + s_0553 / kms_s_0553r_0697) * (1 + s_0755 / kms_s_0755r_0697) * (1 + s_0763_b / kms_s_0763_br_0697) + (1 + s_0605 / kmp_s_0605r_0697) * (1 + s_0710 / kmp_s_0710r_0697) - 1) / intracellular
- function_182(Keq_r_0698, Vmax_r_0698, intracellular, kmp_s_0554r_0698, kms_s_0539r_0698, s_0539, s_0554) = Vmax_r_0698 * (1 / kms_s_0539r_0698)^1 * (s_0539^1 - s_0554^1 / Keq_r_0698) / (1 + s_0539 / kms_s_0539r_0698 + 1 + s_0554 / kmp_s_0554r_0698 - 1) / intracellular
- function_183(Keq_r_0699, Vmax_r_0699, intracellular, kmp_s_0122r_0699, kmp_s_0763_br_0699, kms_s_0015r_0699, kms_s_1434_br_0699, s_0015, s_0122, s_0763_b, s_1434_b) = Vmax_r_0699 * (1 / kms_s_0015r_0699)^1 * (1 / kms_s_1434_br_0699)^1 * (s_0015^1 * s_1434_b^1 - s_0122^1 * s_0763_b^1 / Keq_r_0699) / ((1 + s_0015 / kms_s_0015r_0699) * (1 + s_1434_b / kms_s_1434_br_0699) + (1 + s_0122 / kmp_s_0122r_0699) * (1 + s_0763_b / kmp_s_0763_br_0699) - 1) / intracellular
- function_184(Keq_r_0701, Vmax_r_0701, intracellular, kmp_s_0605r_0701, kmp_s_1207r_0701, kmp_s_1293r_0701, kms_s_0446r_0701, kms_s_0933r_0701, kms_s_1434_br_0701, s_0446, s_0605, s_0933, s_1207, s_1293, s_1434_b) = Vmax_r_0701 * (1 / kms_s_0446r_0701)^1 * (1 / kms_s_0933r_0701)^1 * (1 / kms_s_1434_br_0701)^1 * (s_0446^1 * s_0933^1 * s_1434_b^1 - s_0605^1 * s_1207^1 * s_1293^1 / Keq_r_0701) / ((1 + s_0446 / kms_s_0446r_0701) * (1 + s_0933 / kms_s_0933r_0701) * (1 + s_1434_b / kms_s_1434_br_0701) + (1 + s_0605 / kmp_s_0605r_0701) * (1 + s_1207 / kmp_s_1207r_0701) * (1 + s_1293 / kmp_s_1293r_0701) - 1) / intracellular
- function_185(Keq_r_0702, Vmax_r_0702, intracellular, kmp_s_0309r_0702, kmp_s_0763_br_0702, kmp_s_0933r_0702, kms_s_0328r_0702, kms_s_0917r_0702, s_0309, s_0328, s_0763_b, s_0917, s_0933) = Vmax_r_0702 * (1 / kms_s_0328r_0702)^1 * (1 / kms_s_0917r_0702)^1 * (s_0328^1 * s_0917^1 - s_0309^1 * s_0763_b^1 * s_0933^1 / Keq_r_0702) / ((1 + s_0328 / kms_s_0328r_0702) * (1 + s_0917 / kms_s_0917r_0702) + (1 + s_0309 / kmp_s_0309r_0702) * (1 + s_0763_b / kmp_s_0763_br_0702) * (1 + s_0933 / kmp_s_0933r_0702) - 1) / intracellular
- function_186(Keq_r_0707, Vmax_r_0707, intracellular, kmp_s_0015r_0707, kmp_s_1096r_0707, kms_s_0307r_0707, kms_s_1091r_0707, s_0015, s_0307, s_1091, s_1096) = Vmax_r_0707 * (1 / kms_s_0307r_0707)^1 * (1 / kms_s_1091r_0707)^1 * (s_0307^1 * s_1091^1 - s_0015^1 * s_1096^1 / Keq_r_0707) / ((1 + s_0307 / kms_s_0307r_0707) * (1 + s_1091 / kms_s_1091r_0707) + (1 + s_0015 / kmp_s_0015r_0707) * (1 + s_1096 / kmp_s_1096r_0707) - 1) / intracellular
- function_187(Keq_r_0712, Vmax_r_0712, intracellular, kmp_s_0022r_0712, kmp_s_0481r_0712, kmp_s_0763_br_0712, kms_s_0031r_0712, kms_s_0521r_0712, s_0022, s_0031, s_0481, s_0521, s_0763_b) = Vmax_r_0712 * (1 / kms_s_0031r_0712)^1 * (1 / kms_s_0521r_0712)^1 * (s_0031^1 * s_0521^1 - s_0022^1 * s_0481^1 * s_0763_b^1 / Keq_r_0712) / ((1 + s_0031 / kms_s_0031r_0712) * (1 + s_0521 / kms_s_0521r_0712) + (1 + s_0022 / kmp_s_0022r_0712) * (1 + s_0481 / kmp_s_0481r_0712) * (1 + s_0763_b / kmp_s_0763_br_0712) - 1) / intracellular
- function_188(Keq_r_0715, Vmax_r_0715, intracellular, kmp_s_0400r_0715, kmp_s_0470r_0715, kmp_s_0850r_0715, kmp_s_1207r_0715, kms_s_0021r_0715, kms_s_0446r_0715, s_0021, s_0400, s_0446, s_0470, s_0850, s_1207) = Vmax_r_0715 * (1 / kms_s_0021r_0715)^1 * (1 / kms_s_0446r_0715)^1 * (s_0021^1 * s_0446^1 - s_0400^1 * s_0470^1 * s_0850^1 * s_1207^1 / Keq_r_0715) / ((1 + s_0021 / kms_s_0021r_0715) * (1 + s_0446 / kms_s_0446r_0715) + (1 + s_0400 / kmp_s_0400r_0715) * (1 + s_0470 / kmp_s_0470r_0715) * (1 + s_0850 / kmp_s_0850r_0715) * (1 + s_1207 / kmp_s_1207r_0715) - 1) / intracellular
- function_189(Keq_r_0719, Vmax_r_0719, intracellular, kmp_s_0247r_0719, kmp_s_0763_br_0719, kmp_s_1096r_0719, kms_s_0046r_0719, kms_s_1091r_0719, s_0046, s_0247, s_0763_b, s_1091, s_1096) = Vmax_r_0719 * (1 / kms_s_0046r_0719)^1 * (1 / kms_s_1091r_0719)^1 * (s_0046^1 * s_1091^1 - s_0247^1 * s_0763_b^1 * s_1096^1 / Keq_r_0719) / ((1 + s_0046 / kms_s_0046r_0719) * (1 + s_1091 / kms_s_1091r_0719) + (1 + s_0247 / kmp_s_0247r_0719) * (1 + s_0763_b / kmp_s_0763_br_0719) * (1 + s_1096 / kmp_s_1096r_0719) - 1) / intracellular
- function_190(Keq_r_0720, Vmax_r_0720, intracellular, kmp_s_0257r_0720, kmp_s_0763_br_0720, kmp_s_1096r_0720, kms_s_0052r_0720, kms_s_1091r_0720, s_0052, s_0257, s_0763_b, s_1091, s_1096) = Vmax_r_0720 * (1 / kms_s_0052r_0720)^1 * (1 / kms_s_1091r_0720)^1 * (s_0052^1 * s_1091^1 - s_0257^1 * s_0763_b^1 * s_1096^1 / Keq_r_0720) / ((1 + s_0052 / kms_s_0052r_0720) * (1 + s_1091 / kms_s_1091r_0720) + (1 + s_0257 / kmp_s_0257r_0720) * (1 + s_0763_b / kmp_s_0763_br_0720) * (1 + s_1096 / kmp_s_1096r_0720) - 1) / intracellular
- function_191(Keq_r_0721, Vmax_r_0721, intracellular, kmp_s_0254r_0721, kmp_s_0763_br_0721, kmp_s_1096r_0721, kms_s_0234r_0721, kms_s_1091r_0721, s_0234, s_0254, s_0763_b, s_1091, s_1096) = Vmax_r_0721 * (1 / kms_s_0234r_0721)^1 * (1 / kms_s_1091r_0721)^1 * (s_0234^1 * s_1091^1 - s_0254^1 * s_0763_b^1 * s_1096^1 / Keq_r_0721) / ((1 + s_0234 / kms_s_0234r_0721) * (1 + s_1091 / kms_s_1091r_0721) + (1 + s_0254 / kmp_s_0254r_0721) * (1 + s_0763_b / kmp_s_0763_br_0721) * (1 + s_1096 / kmp_s_1096r_0721) - 1) / intracellular
- function_192(Keq_r_0722, Vmax_r_0722, intracellular, kmp_s_0261r_0722, kmp_s_0763_br_0722, kmp_s_1096r_0722, kms_s_0055r_0722, kms_s_1091r_0722, s_0055, s_0261, s_0763_b, s_1091, s_1096) = Vmax_r_0722 * (1 / kms_s_0055r_0722)^1 * (1 / kms_s_1091r_0722)^1 * (s_0055^1 * s_1091^1 - s_0261^1 * s_0763_b^1 * s_1096^1 / Keq_r_0722) / ((1 + s_0055 / kms_s_0055r_0722) * (1 + s_1091 / kms_s_1091r_0722) + (1 + s_0261 / kmp_s_0261r_0722) * (1 + s_0763_b / kmp_s_0763_br_0722) * (1 + s_1096 / kmp_s_1096r_0722) - 1) / intracellular
- function_193(Keq_r_0723, Vmax_r_0723, intracellular, kmp_s_1013r_0723, kms_s_0710r_0723, kms_s_0828r_0723, s_0710, s_0828, s_1013) = Vmax_r_0723 * (1 / kms_s_0710r_0723)^1 * (1 / kms_s_0828r_0723)^1 * (s_0710^1 * s_0828^1 - s_1013^1 / Keq_r_0723) / ((1 + s_0710 / kms_s_0710r_0723) * (1 + s_0828 / kms_s_0828r_0723) + 1 + s_1013 / kmp_s_1013r_0723 - 1) / intracellular
- function_194(Keq_r_0725, Vmax_r_0725, intracellular, kmp_s_1020r_0725, kmp_s_1207r_0725, kms_s_0128r_0725, kms_s_1434_br_0725, s_0128, s_1020, s_1207, s_1434_b) = Vmax_r_0725 * (1 / kms_s_0128r_0725)^1 * (1 / kms_s_1434_br_0725)^1 * (s_0128^1 * s_1434_b^1 - s_1020^1 * s_1207^1 / Keq_r_0725) / ((1 + s_0128 / kms_s_0128r_0725) * (1 + s_1434_b / kms_s_1434_br_0725) + (1 + s_1020 / kmp_s_1020r_0725) * (1 + s_1207 / kmp_s_1207r_0725) - 1) / intracellular

This is Stanford2013 - Kinetic model of yeast metabolic network (standard) (BioModels BIOMD0000000496).

Organism: Saccharomyces cerevisiae
Publication: PMID 24324546
Annotated as: GO:0008152, GO:1901576

Stanford2013 - Kinetic model of yeast metabolic network (standard)
Large-scale model construction based on a logical layering of data such as reaction fluxes, metabolite concentrations, and kinetic constants.
This model is described in the article:
Systematic construction of kinetic models from genome-scale metabolic networks.
Stanford NJ, Lubitz T, Smallbone K, Klipp E, Mendes P, Liebermeister W.
PLoS ONE 2013; 8(11): e79195
Abstract:
The quantitative effects of environmental and genetic perturbations on metabolism can be studied in silico using kinetic models. We present a strategy for large-scale model construction based on a logical layering of data such as reaction fluxes, metabolite concentrations, and kinetic constants. The resulting models contain realistic standard rate laws and plausible parameters, adhere to the laws of thermodynamics, and reproduce a predefined steady state. These features have not been simultaneously achieved by previous workflows. We demonstrate the advantages and limitations of the workflow by translating the yeast consensus metabolic network into a kinetic model. Despite crudely selected data, the model shows realistic control behaviour, a stable dynamic, and realistic response to perturbations in extracellular glucose concentrations. The paper concludes by outlining how new data can continuously be fed into the workflow and how iterative model building can assist in directing experiments.
[corrections made to the model compared to the paper, optional] (part 13 of 16)